# E3 ubiquitin-protein ligase HUWE1 (gene HUWE1, UniProt Q7Z6Z7, HMDBP09257); also called ARF-BP1, ARF-binding protein 1, HECT, UBA and WWE domain-containing protein 1, HectH9, Homologous to E6AP carboxyl terminus homologous protein 9, LASU1, Large structure of UREB1, Mcl-1 ubiquitin ligase E3, Mule, URE-B1, URE-binding protein 1, Upstream regulatory element-binding protein 1

Organism: Homo sapiens
Type: enzyme
EC: 2.3.2.26
Location: Nucleus; Cytoplasm
General function: Involved in binding
Specific function: E3 ubiquitin-protein ligase which mediates ubiquitination and subsequent proteasomal degradation of target proteins. Regulates apoptosis by catalyzing the polyubiquitination and degradation of MCL1. Also ubiquitinates the p53 tumor suppressor and core histones including H1, H2A, H2B, H3 and H4. Binds to an upstream initiator-like sequence in the preprodynorphin gene. Regulates neural differentiation and proliferation by catalyzing the polyubiquitination and degradation of MYCN. May regulate abundance of CDC6 after DNA damage by polyubiquitinating and targeting CDC6 to degradation
Domains: UBA (PF00627), HECT (PF00632), WWE (PF02825), DUF908 (PF06012), DUF913 (PF06025)

## Associated metabolites
Adenosine monophosphate; Pyrophosphate; Adenosine triphosphate; Phosphate

## Gene Ontology
Component: intracellular; cell part
Function: acid-amino acid ligase activity; ligase activity, forming carbon-nitrogen bonds; ligase activity; binding; catalytic activity
Process: macromolecule modification; protein modification process; macromolecule metabolic process; metabolic process

## References
PMID 15489334, PMID 19608861, PMID 18669648, PMID 19690332, PMID 18691976, PMID 19369195, PMID 15302935, PMID 17081983, PMID 18088087, PMID 19413330, PMID 17525332, PMID 15772651, PMID 16964243, PMID 17974005, PMID 18220336, PMID 11042152, PMID 18252223, PMID 19007248, PMID 10997877, PMID 9205841, PMID 15989957, PMID 15989956, PMID 15767685, PMID 15567145, PMID 17567951, PMID 18488021